# MEX3B
Organism: Homo sapiens
Identifier: Q6ZN04
Protein name: RNA-binding protein MEX3B

Regulation collected from pathway and interaction resources:
- BIRC6+RPS27A complex activates MEX3B [SIGNOR; PMID 34199813]
- BIRC6+UBA52 complex activates MEX3B [SIGNOR; PMID 34199813]
- BIRC6+UBB complex activates MEX3B [SIGNOR; PMID 34199813]
- BIRC6+UBC complex activates MEX3B [SIGNOR; PMID 34199813]
- RPS27A+UBE2A complex activates MEX3B [SIGNOR; PMID 34199813]
- RPS27A+UBE2B complex activates MEX3B [SIGNOR; PMID 34199813]
- RPS27A+UBE2C complex activates MEX3B [SIGNOR; PMID 34199813]
- RPS27A+UBE2D1 complex activates MEX3B [SIGNOR; PMID 34199813]
- RPS27A+UBE2D2 complex activates MEX3B [SIGNOR; PMID 34199813]
- RPS27A+UBE2D3 complex activates MEX3B [SIGNOR; PMID 34199813]
- RPS27A+UBE2D4 complex activates MEX3B [SIGNOR; PMID 34199813]
- RPS27A+UBE2E1 complex activates MEX3B [SIGNOR; PMID 34199813]
- RPS27A+UBE2E2 complex activates MEX3B [SIGNOR; PMID 34199813]
- RPS27A+UBE2E3 complex activates MEX3B [SIGNOR; PMID 34199813]
- RPS27A+UBE2G1 complex activates MEX3B [SIGNOR; PMID 34199813]
- RPS27A+UBE2G2 complex activates MEX3B [SIGNOR; PMID 34199813]
- RPS27A+UBE2H complex activates MEX3B [SIGNOR; PMID 34199813]
- RPS27A+UBE2I complex activates MEX3B [SIGNOR; PMID 34199813]
- RPS27A+UBE2J1 complex activates MEX3B [SIGNOR; PMID 34199813]
- RPS27A+UBE2J2 complex activates MEX3B [SIGNOR; PMID 34199813]
- RPS27A+UBE2K complex activates MEX3B [SIGNOR; PMID 34199813]
- RPS27A+UBE2L3 complex activates MEX3B [SIGNOR; PMID 34199813]
- RPS27A+UBE2L5 complex activates MEX3B [SIGNOR; PMID 34199813]
- RPS27A+UBE2L6 complex activates MEX3B [SIGNOR; PMID 34199813]
- RPS27A+UBE2M complex activates MEX3B [SIGNOR; PMID 34199813]
- RPS27A+UBE2N complex activates MEX3B [SIGNOR; PMID 34199813]
- RPS27A+UBE2NL complex activates MEX3B [SIGNOR; PMID 34199813]
- RPS27A+UBE2Q1 complex activates MEX3B [SIGNOR; PMID 34199813]
- RPS27A+UBE2Q2 complex activates MEX3B [SIGNOR; PMID 34199813]
- RPS27A+UBE2R2 complex activates MEX3B [SIGNOR; PMID 34199813]
- RPS27A+UBE2S complex activates MEX3B [SIGNOR; PMID 34199813]
- RPS27A+UBE2T complex activates MEX3B [SIGNOR; PMID 34199813]
- RPS27A+UBE2U complex activates MEX3B [SIGNOR; PMID 34199813]
- RPS27A+UBE2V1 complex activates MEX3B [SIGNOR; PMID 34199813]
- RPS27A+UBE2V2 complex activates MEX3B [SIGNOR; PMID 34199813]
- RPS27A+UBE2W complex activates MEX3B [SIGNOR; PMID 34199813]
- RPS27A+UBE2Z complex activates MEX3B [SIGNOR; PMID 34199813]
- UBA52+UBE2A complex activates MEX3B [SIGNOR; PMID 34199813]
- UBA52+UBE2B complex activates MEX3B [SIGNOR; PMID 34199813]
- UBA52+UBE2C complex activates MEX3B [SIGNOR; PMID 34199813]
- UBA52+UBE2D1 complex activates MEX3B [SIGNOR; PMID 34199813]
- UBA52+UBE2D2 complex activates MEX3B [SIGNOR; PMID 34199813]
- UBA52+UBE2D3 complex activates MEX3B [SIGNOR; PMID 34199813]
- UBA52+UBE2D4 complex activates MEX3B [SIGNOR; PMID 34199813]
- UBA52+UBE2E1 complex activates MEX3B [SIGNOR; PMID 34199813]
- UBA52+UBE2E2 complex activates MEX3B [SIGNOR; PMID 34199813]
- UBA52+UBE2E3 complex activates MEX3B [SIGNOR; PMID 34199813]
- UBA52+UBE2G1 complex activates MEX3B [SIGNOR; PMID 34199813]
- UBA52+UBE2G2 complex activates MEX3B [SIGNOR; PMID 34199813]
- UBA52+UBE2H complex activates MEX3B [SIGNOR; PMID 34199813]
- UBA52+UBE2I complex activates MEX3B [SIGNOR; PMID 34199813]
- UBA52+UBE2J1 complex activates MEX3B [SIGNOR; PMID 34199813]
- UBA52+UBE2J2 complex activates MEX3B [SIGNOR; PMID 34199813]
- UBA52+UBE2K complex activates MEX3B [SIGNOR; PMID 34199813]
- UBA52+UBE2L3 complex activates MEX3B [SIGNOR; PMID 34199813]
- UBA52+UBE2L5 complex activates MEX3B [SIGNOR; PMID 34199813]
- UBA52+UBE2L6 complex activates MEX3B [SIGNOR; PMID 34199813]
- UBA52+UBE2M complex activates MEX3B [SIGNOR; PMID 34199813]
- UBA52+UBE2N complex activates MEX3B [SIGNOR; PMID 34199813]
- UBA52+UBE2NL complex activates MEX3B [SIGNOR; PMID 34199813]
- UBA52+UBE2Q1 complex activates MEX3B [SIGNOR; PMID 34199813]
- UBA52+UBE2Q2 complex activates MEX3B [SIGNOR; PMID 34199813]
- UBA52+UBE2R2 complex activates MEX3B [SIGNOR; PMID 34199813]
- UBA52+UBE2S complex activates MEX3B [SIGNOR; PMID 34199813]
- UBA52+UBE2T complex activates MEX3B [SIGNOR; PMID 34199813]
- UBA52+UBE2U complex activates MEX3B [SIGNOR; PMID 34199813]
- UBA52+UBE2V1 complex activates MEX3B [SIGNOR; PMID 34199813]
- UBA52+UBE2V2 complex activates MEX3B [SIGNOR; PMID 34199813]
- UBA52+UBE2W complex activates MEX3B [SIGNOR; PMID 34199813]
- UBA52+UBE2Z complex activates MEX3B [SIGNOR; PMID 34199813]
- UBB+UBE2A complex activates MEX3B [SIGNOR; PMID 34199813]
- UBB+UBE2B complex activates MEX3B [SIGNOR; PMID 34199813]
- UBB+UBE2C complex activates MEX3B [SIGNOR; PMID 34199813]
- UBB+UBE2D1 complex activates MEX3B [SIGNOR; PMID 34199813]
- UBB+UBE2D2 complex activates MEX3B [SIGNOR; PMID 34199813]
- UBB+UBE2D3 complex activates MEX3B [SIGNOR; PMID 34199813]
- UBB+UBE2D4 complex activates MEX3B [SIGNOR; PMID 34199813]
- UBB+UBE2E1 complex activates MEX3B [SIGNOR; PMID 34199813]
- UBB+UBE2E2 complex activates MEX3B [SIGNOR; PMID 34199813]
- UBB+UBE2E3 complex activates MEX3B [SIGNOR; PMID 34199813]
- UBB+UBE2G1 complex activates MEX3B [SIGNOR; PMID 34199813]
- UBB+UBE2G2 complex activates MEX3B [SIGNOR; PMID 34199813]
- UBB+UBE2H complex activates MEX3B [SIGNOR; PMID 34199813]
- UBB+UBE2I complex activates MEX3B [SIGNOR; PMID 34199813]
- UBB+UBE2J1 complex activates MEX3B [SIGNOR; PMID 34199813]
- UBB+UBE2J2 complex activates MEX3B [SIGNOR; PMID 34199813]
- UBB+UBE2K complex activates MEX3B [SIGNOR; PMID 34199813]
- UBB+UBE2L3 complex activates MEX3B [SIGNOR; PMID 34199813]
- UBB+UBE2L5 complex activates MEX3B [SIGNOR; PMID 34199813]
- UBB+UBE2L6 complex activates MEX3B [SIGNOR; PMID 34199813]
- UBB+UBE2M complex activates MEX3B [SIGNOR; PMID 34199813]
- UBB+UBE2N complex activates MEX3B [SIGNOR; PMID 34199813]
- UBB+UBE2NL complex activates MEX3B [SIGNOR; PMID 34199813]
- UBB+UBE2Q1 complex activates MEX3B [SIGNOR; PMID 34199813]
- UBB+UBE2Q2 complex activates MEX3B [SIGNOR; PMID 34199813]
- UBB+UBE2R2 complex activates MEX3B [SIGNOR; PMID 34199813]
- UBB+UBE2S complex activates MEX3B [SIGNOR; PMID 34199813]
- UBB+UBE2T complex activates MEX3B [SIGNOR; PMID 34199813]
- UBB+UBE2U complex activates MEX3B [SIGNOR; PMID 34199813]
- UBB+UBE2V1 complex activates MEX3B [SIGNOR; PMID 34199813]
- UBB+UBE2V2 complex activates MEX3B [SIGNOR; PMID 34199813]
- UBB+UBE2W complex activates MEX3B [SIGNOR; PMID 34199813]
- UBB+UBE2Z complex activates MEX3B [SIGNOR; PMID 34199813]
- UBC+UBE2A complex activates MEX3B [SIGNOR; PMID 34199813]
- UBC+UBE2B complex activates MEX3B [SIGNOR; PMID 34199813]
- UBC+UBE2C complex activates MEX3B [SIGNOR; PMID 34199813]
- UBC+UBE2D1 complex activates MEX3B [SIGNOR; PMID 34199813]
- UBC+UBE2D2 complex activates MEX3B [SIGNOR; PMID 34199813]
- UBC+UBE2D3 complex activates MEX3B [SIGNOR; PMID 34199813]
- UBC+UBE2D4 complex activates MEX3B [SIGNOR; PMID 34199813]
- UBC+UBE2E1 complex activates MEX3B [SIGNOR; PMID 34199813]
- UBC+UBE2E2 complex activates MEX3B [SIGNOR; PMID 34199813]
- UBC+UBE2E3 complex activates MEX3B [SIGNOR; PMID 34199813]
- UBC+UBE2G1 complex activates MEX3B [SIGNOR; PMID 34199813]
- UBC+UBE2G2 complex activates MEX3B [SIGNOR; PMID 34199813]
- UBC+UBE2H complex activates MEX3B [SIGNOR; PMID 34199813]
- UBC+UBE2I complex activates MEX3B [SIGNOR; PMID 34199813]
- UBC+UBE2J1 complex activates MEX3B [SIGNOR; PMID 34199813]
- UBC+UBE2J2 complex activates MEX3B [SIGNOR; PMID 34199813]
- UBC+UBE2K complex activates MEX3B [SIGNOR; PMID 34199813]
- UBC+UBE2L3 complex activates MEX3B [SIGNOR; PMID 34199813]
- UBC+UBE2L5 complex activates MEX3B [SIGNOR; PMID 34199813]
- UBC+UBE2L6 complex activates MEX3B [SIGNOR; PMID 34199813]
- UBC+UBE2M complex activates MEX3B [SIGNOR; PMID 34199813]
- UBC+UBE2N complex activates MEX3B [SIGNOR; PMID 34199813]
- UBC+UBE2NL complex activates MEX3B [SIGNOR; PMID 34199813]
- UBC+UBE2Q1 complex activates MEX3B [SIGNOR; PMID 34199813]
- UBC+UBE2Q2 complex activates MEX3B [SIGNOR; PMID 34199813]
- UBC+UBE2R2 complex activates MEX3B [SIGNOR; PMID 34199813]
- UBC+UBE2S complex activates MEX3B [SIGNOR; PMID 34199813]
- UBC+UBE2T complex activates MEX3B [SIGNOR; PMID 34199813]
- UBC+UBE2U complex activates MEX3B [SIGNOR; PMID 34199813]
- UBC+UBE2V1 complex activates MEX3B [SIGNOR; PMID 34199813]
- UBC+UBE2V2 complex activates MEX3B [SIGNOR; PMID 34199813]
- UBC+UBE2W complex activates MEX3B [SIGNOR; PMID 34199813]
- UBC+UBE2Z complex activates MEX3B [SIGNOR; PMID 34199813]
- Binding partners, no direction known: RAP1GAP [HPRD, SPIKE; PMID 16169070]; UBE2D3 [HPRD, Lit-BM-17, SPIKE; PMID 16169070, 21900206]

Intercellular roles and location: intracellular